SAP30BP (Homo sapiens): relations recorded in Comparative Toxicogenomics Database
Gene-to-gene relations here were derived automatically, often by joining two papers through a shared chemical. They need not mean that one gene acts on the other.

SAP30BP has its state changed by ABCB1 [PMID 25728017, 28903495]; ALAD [PMID 16341691, 19515364, 20510440, 28903495, 30025905, 30081045]; ALDH2 [PMID 28212632, 28903495]; BACH1 [PMID 28903495, 36096218]; GCLM [PMID 25728017, 28903495]; GSTT1 [PMID 25728017, 28903495]; HECTD4 [PMID 28212632, 28903495]; MT2A [PMID 22005883, 28903495]; MYL2 [PMID 28212632, 28903495]; OGA; SLC11A2 [PMID 25483413, 28903495]; SLC4A7 [PMID 17687451, 28903495]; STIM1 [PMID 24953315, 28903495]; TRPC1 [PMID 24953315, 28903495]; VDR [PMID 19515364, 20692022, 23433214, 28903495].
SAP30BP is affected by Aflatoxin B2 alpha [PMID 30157460]; CGP 52608 [PMID 28238834]; FR900359 [PMID 37730182]; N(alpha)-methyl-L-tryptophan [PMID 31054353]; Silver [PMID 26014281]; T-2 toxin [PMID 34581912]; acrolein [PMID 32699268]; aflatoxin B1 [PMID 30157460]; alpha-pinene [PMID 32699268]; aristolochic acid A [PMID 33212167]; atrazine [PMID 22378314]; benzo[a]pyrene [PMID 27901495, 30157460]; benzo[e]pyrene [PMID 30157460]; bisphenol A [PMID 29275510, 33221593, 33376534]; caffeine [PMID 35688186]; copper(II) sulfate [PMID 19549813]; coumarin [PMID 35688186]; cyclosporin A [PMID 20106945]; doxorubicin [PMID 29803840]; enzyme inhibitor [PMID 23301498]; ivermectin [PMID 32959892]; lead(0) [PMID 28903495]; methapyrilene [PMID 30157460]; methyl methanesulfonate [PMID 23649840]; ozone [PMID 32699268].
SAP30BP is affected by quercetin [PMID 35688186]; temozolomide [PMID 31758290]; valproic acid [PMID 29154799]; volatile organic compound [PMID 32699268].
SAP30BP is in a complex with RORA.